LINC02913 (Homo sapiens): relations recorded in Comparative Toxicogenomics Database

LINC02913 is affected by Arsenic [PMID 24525453]; S-(1,2-dichlorovinyl)-L-cysteine [PMID 35811015]; arsenite(3-) [PMID 23974009]; benzo[a]pyrene [PMID 27901495]; lipopolysaccharide [PMID 35811015].